Pathway figure: Possible mechanisms of synergistic actions of the LABA/LAMA combination against inflammation
Paper: The Cholinergic Pathways in Inflammation: A Potential Pharmacotherapeutic Target for COPD. Mitsuhiro Yamada, et al. Front Pharmacol. 2018;9:1426. PMC6287026, FIGURE 1
Text mining of the figure suggests these Homo sapiens genes: FGFR3, SLC5A7, PRKAR2B, PRKD3, ADCY2, ADCY3, MAPK1, ADCY1, PRKAR1A, PRKAR1B, PRKAR2A, ADCY4, ADCY10, LAMA1, PRKCA, PRKCB, MAPK3, PRKACG, NFKB1, ADCY5, PRKACB, PRKCD, ADCY7, ADCY8, ADCY9, PRKCZ, PRKCE, PRKCG, PRKACA, PRKCQ, ADCY6, PRKCI, PRKCH

Caption: Possible mechanisms of synergistic actions of the LABA/LAMA combination against inflammation. (A) Synergistic inhibitory effect of LABA/LAMA against ACh release from airway epithelial cells. Signaling via β2AR inhibits the function of OCT1, a transporter for the release of acetylcholine from airway epithelial cells, whereas signaling via M3 possibly upregulates the function of OCT1. Therefore, the LABA/LAMA combination synergistically inhibits the release of ACh. (B) Synergistic inhibitory effect of LABA/LAMA against the production of inflammatory mediators. Signaling via β2AR activates AC-cAMP-PKA signaling pathway. PKA inhibits ERK and p38MAPK pathways. In contrast, signaling via M3 activates PKC, which results in the activation of NF-κB. The combination of LABA and LAMA therefore possibly inhibits the production of pro-inflammatory mediators synergistically via inhibiting both MAPK and NF-κB pathways. ACh, acetylcholine; AC, adenylate cyclase; β2AR, beta-2 adrenergic receptor; cAMP, cyclic adenosine monophosphate; CHT1, high-affinity choline transporter 1; ERK, extracellular signal-regulated kinase; LABA, long-acting β2 agonist; LAMA, long-acting muscarinic antagonist; MAPK, mitogen-activated protein kinase; M3, acetylcholine muscarinic M3 receptor; NF-κB, nuclear factor-kappa B; OCT1, organic cationic transporter 1; PKA, protein kinase A; PKC, protein kinase C.
